Pathway figure: Expression/activation of A5B1 integrin is linked to the Beta-catenin signaling pathway to drive migration in glioma cells
Paper: Expression/activation of α5β1 integrin is linked to the β-catenin signaling pathway to drive migration in glioma cells. Guillaume Renner, et al. Oncotarget. 2016 Sep 20;7(38):62194-62207. PMC5308720, F6
Automatic matches of the figure's words to Homo sapiens gene names (unchecked): CTNNB1, VIM, ZEB1

Caption: The α5β1 integrin overexpression or activation induces the activation of AKT. We have shown recently that AKT modulates the PEA-15 anti-apoptotic protein to impair the p53-induced pro-apoptotic pathway []. According to the present work, we now have shown that activation of α5β1 integrin by fibronectin also led to AKT activation followed by transactivation of beta-catenin, induction of an EMT-like program and an increase in cell migration.
